4-[4-(2-fluorophenyl)phenyl]-N-(4-hydroxyphenyl)butanamide
Type: chemical
Organism: Homo sapiens
Identifier: CHEBI:92949

Targets:
- 4-[4-(2-fluorophenyl)phenyl]-N-(4-hydroxyphenyl)butanamide (chemical) down-regulates MAPK14 by chemical inhibition. PMID 15362850